MNXR180501: Lumped Chlorophyllide A Synthesis

Reaction: 2 Protoporphyrin + 12 CO2 + 12 H2O = 2 hydroxymethylbilane + 7 O2
Not balanced or not checked.
EC numbers: 1.3.3.3 (coproporphyrinogen oxidase); 1.3.3.4 (protoporphyrinogen oxidase); 4.1.1.37 (uroporphyrinogen decarboxylase); 4.2.1.75 (uroporphyrinogen-III synthase)

The same reaction in each source database:
- ModelSEED rxn34012 (Lumped Chlorophyllide A Synthesis; JM_Cre_408): 3.5 O2 + 2 H+ + Hydroxymethylbilane = 6 H2O + 6 CO2 + Protoporphyrin
